The molecular mechanism of bilirubin-induced growth arrest in hVSMC
Essential Roles of Raf/Extracellular Signal-regulated Kinase/Mitogen-activated Protein Kinase Pathway, YY1, and Ca2+ Influx in Growth Arrest of Human Vascular Smooth Muscle Cells by Bilirubin. Marlon Stoeckius, et al. J Biol Chem. 2012 May 4;287(19):15418-15426. PMC3346106, F6

Model of the molecular mechanism of bilirubin-induced growth arrest in hVSMC. Bilirubin treatment decreases the cellular protein content of cyclin D1 and Raf. It also inhibits phosphorylation and activation of members of the Raf/ERK/MAPK pathway, resulting in the accumulation of hypophosphorylated at Ser-608 and Ser-780 Rb that is a key suppressor of cell cycle transition from G0/G1 into S phase. The hypophosphorylation profile of Rb facilitates Rb-YY1 binding, retention in the cytosol, and consequent nuclear YY1 depletion. Bilirubin also activates intracellular Ca2+influx, Ca2+-calpain protease circuit activation, and YY1 cleavage, further altering the nuclear YY1 availability for transcription. The reduced level of nuclear YY1 results in altered mRNA content of pol I, pol II, and pol III transcribed genes with important functions in the VSMC cell cycle control.
